Extrinsic apoptosis pathway
The suppression of apoptosis by α-herpesvirus. Yu You, et al. Cell Death Dis. 2017 Apr;8(4):e2749. PMC5477576, F3

The extrinsic apoptosis pathway. (a) Fas and DR4/5 are activated by the binding of their respective ligands FasL and TRAIL; the receptors then bind to FADD via the death domain (DD). Then, the death effector domain (DED) of FADD binds to procaspase-8/10, forming the death-inducing signalling complex (DISC) to facilitate the autoproteolytic cleavage of procaspase-8/10, which induces the activation of the caspase cascade and ultimately results in apoptosis. (b) In particular cells, activated caspase-8 cleaves the pro-apoptotic protein Bid to create truncated Bid (tBid), and this results in the activation of the mitochondria-mediated apoptotic signalling pathway. (c) TNFR1, EDAR and DR3/6 are activated by the binding of their respective ligands. TNFR1 recruits TRADD, an adaptor protein that binds to TNF receptor-associated factors (TRAFs), receptor-interacting protein kinase (RIP1) and cellular inhibitor of apoptosis (cIAPs), forming the initial membrane pro-survival complex (complex I), which stimulates the MAPK/JNK and NF-κB pathways to facilitate cell survival or apoptosis. (d) Complex I forms two types of cytoplasmic apoptotic complexes, TRADD-dependent complex IIA and RIP1-dependent complex IIB, which activate caspase-8, thus initiating apoptosis (some inspiration came from these articles, , , , , )

Possible Homo sapiens genes, matched automatically to the figure's text: FAS, TRADD, FADD, TAB2, TAB3, BID
